Relations of Homo sapiens PLSCR1 in Comparative Toxicogenomics Database, through Pathway Commons
This database curates links between chemicals and genes. Its gene-to-gene pairs are inferred by rule, often only because both genes are linked to the same chemical, so the cited papers may not show a direct effect.

PLSCR1 has its expression controlled by IFNA1 [PMID 20370541]; IFNA13 [PMID 20370541]; IFNA2; NOG [PMID 27188386].
PLSCR1 is affected by 17beta-estradiol [PMID 19619570, 21185374]; 2,3,7,8-tetrachlorodibenzodioxine [PMID 19619570, 19692669, 19770486, 33387578]; 8'-apo-beta,psi-caroten-8'-al [PMID 17034753]; Arsenic Trioxide [PMID 20458559]; N,N,N',N'-tetrakis(2-pyridylmethyl)ethylenediamine [PMID 12756304]; Resveratrol [PMID 23557933]; S-(1,2-dichlorovinyl)-L-cysteine [PMID 35811015]; aflatoxin B1 [PMID 27153756]; all-trans-retinoic acid [PMID 15894607, 21934132, 23830798, 33167477]; benzo[a]pyrene [PMID 27901495, 32234424]; benzoates [PMID 29472718]; beta-carotene [PMID 17034753]; bis(2-ethylhexyl) phthalate [PMID 31163220]; bisphenol A [PMID 25181051, 27010169, 33376534]; cisplatin [PMID 21151649, 27594783]; cobalt dichloride [PMID 19376846]; copper(II) sulfate [PMID 19549813]; cyclosporin A [PMID 20106945, 25562108, 27989131]; dorsomorphin [PMID 27188386]; doxorubicin [PMID 29803840]; entinostat [PMID 26272509, 27188386]; ethanol [PMID 27010169]; ivermectin [PMID 32959892]; lipopolysaccharide [PMID 17590392, 27339419, 30501627, 35811015]; mercury dibromide [PMID 26272509, 27188386].
PLSCR1 is affected by methotrexate [PMID 17400583]; methylmercury chloride [PMID 23179753]; nickel atom [PMID 23195993, 24768652, 25583101]; nickel sulfate [PMID 22714537]; panobinostat [PMID 26272509, 27188386]; paracetamol [PMID 21420995, 33387578]; perfluorooctanoic acid [PMID 37738295]; phenobarbital [PMID 19159669, 23091169]; phenylmercury acetate [PMID 26272509, 27188386]; polychlorobiphenyl [PMID 21334430]; quercetin [PMID 21632981]; rottlerin [PMID 16260419]; silver molecular entity [PMID 29703973]; tamibarotene [PMID 15498508]; tamoxifen [PMID 14699072, 20937368]; temozolomide [PMID 31758290]; testosterone [PMID 33359661]; trichostatin A [PMID 24935251, 26272509, 27188386]; valproic acid [PMID 23179753, 24383497, 24935251, 26272509, 27188386, 28001369 and 1 more]; zidovudine [PMID 20370541]; zoledronic acid [PMID 24714768].